Organism: Fusarium proliferatum (strain ET1) (Orchid endophyte fungus)

Member: Cytochrome P450 monooxygenase FUP2, gene FUP2, UniProt A0A1L7VEQ8, EC 1.-.-.-
  Cofactors: heme
  Location: Membrane; Multi-pass membrane protein
  Function: Cytochrome P450 monooxygenase; part of the gene cluster that mediates the biosynthesis of the mycotoxin fusaproliferin (FUP) that belongs to the class of bicyclic sesterterpenoids (PubMed:34357940). FUP2 introduces a hydroxyl group at the C-24 position resulting in the formation of preterpestacin IIa, which can be further oxidized. The oxidation of the hydroxyl group at C-24 to an aldehyde and further to a carboxylic group takes place via unspecific alcohol and aldehyde dehydrogenases and leads to the shunt products preterpestacin IIc and preterpestacin IIb, respectively (PubMed:34357940). The FUP biosynthetic pathway starts with the enzyme encoded by FUP1 that combines a C-terminal prenyltransferase domain responsible for the synthesis of geranylgeranyl diphosphate with the N-terminal terpene cyclase domain, to yield preterpestacin I. Preterpestacin I is then decorated by oxygenation steps that are catalyzed by two cytochrome P450 monooxygenases. First, FUP2 introduces a hydroxyl group at the C-24 position resulting in the formation of preterpestacin IIa. The second P450 monooxygenase catalyzes the hydroxylation at C-16 and C-17 of preterpestacin IIa, producing preterpestacin III. Subsequently, the FAD-dependent oxidoreductase FUP4 catalyzes the oxidation of the hydroxy group at the C-16 position to a keto group, leading to the formation of (-)-terpestacin, which is the immediate precursor of FUP. The final step in the proposed biosynthetic pathway is the addition of an acetyl group at the C-24 position of terpestacin, which is catalyzed by the acetyltransferase FUP5 (PubMed:34357940).
  Evidence for the pathway: experimental (PMID:34357940)

Pathway: Secondary metabolite biosynthesis in Fusarium proliferatum (strain ET1) (Orchid endophyte fungus).
